Alterations in TCR signaling pathway
An integrative Bayesian network approach to highlight key drivers in systemic lupus erythematosus. Samaneh Maleknia, et al. Arthritis Res Ther. 2020;22:156. PMC7310461, F4

The alterations in TCR signaling pathway. The schematic figure of the TCR signaling pathway in KEGG (a), and the TCR signaling pathway alterations based on calculated final criteria (b). The color and size of nodes reflect the values and the absolute values of the μ∗(βf), respectively, and it is equivalent to the upregulation or downregulation of genes. Moreover, the color of the edges reflects the values of the μ∗(βf), respectively, and it is equivalent to the increasing or decreasing biological function

Automatic matches of the figure's words to Homo sapiens gene names (unchecked): MAPK13, PPP3CA, PPP3CB, PPP3CC, CD247, PDCD1, CTLA4, DLG1, NFATC1, NFATC2, NFATC3, CHUK, PPP3R1, PTPN6, PPP3R2, PTPRC, MALT1, LCK, CBLB, CD4, CDK4, CDC42, PAK1, IKBKB, CD8A, IL2, PAK2, PAK3, FYN, IKBKG, BCL10, CD8B, ZAP70, NFKB1, IL4, NCK1, LAT, PAK4, IL5, NFKBIA, NFKBIB, NFKBIE, CARD11, LCP2, RELA, IL10, TEC, VAV1, PAK5, TNF, CSF2, JUN, VAV2, VAV3, CD3D, PIK3CA, FOS, MAP3K7, GRAP2, PLCG1, CD3G, PIK3CB, IFNG, CD40LG, PIK3CD, PDPK1, PRKCQ, PIK3R1, PIK3R2, PIK3R3, GSK3B, NRAS, ICOS, MAP2K2, KRAS, HRAS, CD28, GRB2, RASGRP1, RAF1, SOS2
